Text mining of the figure suggests these Homo sapiens genes: APP, UVRAG, IAPP, LAMP1

Caption: Schematic model of how CSF induced accumulation of endosomes, autophagosomes, and lysosomes, which led to increased intracellular Aβ accumulation. In normal conditions, the trafficking, catabolism, and elimination of APP are via the EAL pathway. First, APP is internalized into cells by endocytosis, then sorted in the early endosomes, and delivered to the late endosomes. APP can be processed by APP secretases to form Aβ in this stage. Then, the late endosomes fuse with either lysosomes or autophagosomes for lysosomal degradation. The balance of formation and clearance of Aβ is maintained by normal EAL pathway. After 2‐mo CSF, the EAL pathway is dysregulated and autophagic flux flow is impaired, leading to accumulation of abnormal vesicles in cells. It is evident by increased expression of Rab5 (early endosome marker), Rab7 (late endosome marker), Lamp1 (lysosome marker), as well as LC3B (autophagosome marker), and autophagy‐positive regulatory factors Beclin 1 and UVRAG. The accelerated APP processing in EAL pathway results in imbalance of formation and clearance of intracellular Aβ. In pathogenic process of Alzheimer's disease, overloaded intracellular Aβ can be released to extracellular space, potentially forming Aβ plaques eventually via oligomer polyermerization
Paper: Chronic sleep fragmentation shares similar pathogenesis with neurodegenerative diseases: Endosome‐autophagosome‐lysosome pathway dysfunction and microglia‐mediated neuroinflammation. Yi Xie, et al. CNS Neurosci Ther. 2020 Feb;26(2):215-227. PMC6978272, F8
Pathway figure: How CSF induced accumulation of endosomes, autophagosomes, and lysosomes, which led to increased intracellular AB accumulation
